Biosynthetic pathway of 5Alpha-dihydroprogesterone and 3A, 5Alpha-tetrahydroprogesterone (3A, 5Alpha-THP)
Neurosteroids as Neuromodulators in the Treatment of Anxiety Disorders. Patrizia Longone, et al. Front Endocrinol (Lausanne). 2011;2:55. PMC3356011, F1

Biosynthetic pathway of 5α-dihydroprogesterone and 3α, 5α-tetrahydroprogesterone (3α, 5α-THP). The rate-limiting step is the cholesterol translocation into the mitochondria by the mitochondrial translocator protein (18 kDa; TSPO). The figure shows the chemical structures of the main NS involved in this pathway.

Possible Homo sapiens genes, matched automatically to the figure's text: TSPO
